# CALM3
Type: protein
Organism: Homo sapiens
Identifier: P0DP25
Protein name: Calmodulin-3

Targets:
- CALM3 up-regulates CAMKK1 by binding. PMID 10770941
- CALM3 up-regulates CAMKK2 by binding. PMID 9822657
- CALM3 up-regulates Calcineurin (complex) by binding. PMID 11796223
- CALM3 up-regulates EEF2K by binding. PMID 11015200
- CALM3 up-regulates the activity of GEM by binding. PMID 14701738
- CALM3 up-regulates the activity of KIF1A by binding. PMID 30021165
- CALM3 up-regulates the activity of NOS3 by binding. PMID 24379783
- CALM3 up-regulates PP2B (protein family) by binding. PMID 11796223
- CALM3 up-regulates PPP3CA by binding. PMID 11796223
- CALM3 up-regulates PPP3CB by binding. PMID 11796223
- CALM3 up-regulates PPP3CC by binding. PMID 11796223
- CALM3 down-regulates the activity of SCN8A by binding. PMID 11807557